SynGO synapse annotation of Ptk2b
GO-CAM causal activity model. Organism: Mus musculus.
Rationale: Fig.3: "Pyk2 localization and dendritic spine density and morphology in Pyk2-deficient mice" - "Pyk2 immunofluorescence in the neuropil was punctate and appeared to surround MAP2-positive dendritic processes (Fig. 3a). Some Pyk2-positive puncta co-localized with PSD-95-positive puncta, identifying them as PSDs (Fig. 3b)." - "We then examined Pyk2 immunoreactivity by electron microscopy. Pyk2-positive immunogold particles were found in both presynaptic elements and dendritic spines (Fig. 3c and Supplementary Fig. 3a). Pyk2 was enriched in asymmetric (presumably excitatory) synapses as compared to symmetric (presumably inhibitory) synapses (Supplementary Fig. 3a-d).". Experimental description: - "Mice were anaesthetized (pentobarbital, 60 mg kg-1 i.p.) and intracardially perfused ..."

Annotated activities:
1. activity of Ptk2b [confocal microscopy, electron microscopy, immunodetection assay: PMID 28555636]
   occurs in: presynapse (part of glutamatergic synapse (part of hippocampal formation)) [PMID 28555636]

Gene products: Ptk2b